MNXR194625: reaction in the MetaNetX namespace

Reaction: L-glutaminyl-[protein] + histamine = 5-histaminyl-L-glutamyl-[protein] + NH4(+)
Not balanced or not checked.
Compounds:
- L-glutaminyl-[protein] (MNXM1089968; rheaG:10207)
- histamine (MNXM635; chebi:58432), C5H10N3, charge 1, SMILES [NH3+]CCC1=CNC=N1
- 5-histaminyl-L-glutamyl-[protein] (MNXM1135048; rheaG:17056)
- NH4(+) (MNXM729302; chebi:28938), H4N, charge 1, SMILES [H][N+]([H])([H])[H]

The same reaction in each source database:
- Rhea 66564: L-glutaminyl-[protein] + histamine = 5-histaminyl-L-glutamyl-[protein] + NH4(+)
